IMP biosynthesis via de novo pathway in Anaeromyxobacter dehalogenans (strain 2CP-C)

Class: Purine metabolism

Sub-pathway: 5-formamido-1-(5-phospho-D-ribosyl)imidazole-4-carboxamide from 5-amino-1-(5-phospho-D-ribosyl)imidazole-4-carboxamide (10-formyl THF route)
Step 1 of 1: Bifunctional purine biosynthesis protein PurH, gene purH (Adeh_2468), UniProt Q2IKQ7, EC 2.1.2.3, 3.5.4.10
  (6R)-10-formyltetrahydrofolate + 5-amino-1-(5-phospho-beta-D-ribosyl)imidazole-4-carboxamide = 5-formamido-1-(5-phospho-D-ribosyl)imidazole-4-carboxamide + (6S)-5,6,7,8-tetrahydrofolate [RHEA:22192]
  IMP + H2O = 5-formamido-1-(5-phospho-D-ribosyl)imidazole-4-carboxamide [RHEA:18445]
  Evidence for the pathway: by sequence model

Sub-pathway: IMP from 5-formamido-1-(5-phospho-D-ribosyl)imidazole-4-carboxamide
Step 1 of 1: Bifunctional purine biosynthesis protein PurH, gene purH (Adeh_2468), UniProt Q2IKQ7, EC 2.1.2.3, 3.5.4.10
  (6R)-10-formyltetrahydrofolate + 5-amino-1-(5-phospho-beta-D-ribosyl)imidazole-4-carboxamide = 5-formamido-1-(5-phospho-D-ribosyl)imidazole-4-carboxamide + (6S)-5,6,7,8-tetrahydrofolate [RHEA:22192]
  IMP + H2O = 5-formamido-1-(5-phospho-D-ribosyl)imidazole-4-carboxamide [RHEA:18445]
  Evidence for the pathway: by sequence model

Sub-pathway: N(2)-formyl-N(1)-(5-phospho-D-ribosyl)glycinamide from N(1)-(5-phospho-D-ribosyl)glycinamide (formate route)
Step 1 of 1: Formate-dependent phosphoribosylglycinamide formyltransferase, gene purT (Adeh_2051), UniProt Q2IJJ5, EC 6.3.1.21
  N(1)-(5-phospho-beta-D-ribosyl)glycinamide + formate + ATP => N(2)-formyl-N(1)-(5-phospho-beta-D-ribosyl)glycinamide + ADP + phosphate + H(+) [RHEA:24829]
  Evidence for the pathway: by sequence model

Sub-pathway: 5-amino-1-(5-phospho-D-ribosyl)imidazole from N(2)-formyl-N(1)-(5-phospho-D-ribosyl)glycinamide
Step 1 of 2: Phosphoribosylformylglycinamidine synthase subunit PurL, gene purL (Adeh_4214), UniProt Q2IHC1, EC 6.3.5.3
  N(2)-formyl-N(1)-(5-phospho-beta-D-ribosyl)glycinamide + L-glutamine + ATP + H2O = 2-formamido-N(1)-(5-O-phospho-beta-D-ribosyl)acetamidine + L-glutamate + ADP + phosphate + H(+) [RHEA:17129]
  Location: Cytoplasm
  Function: Part of the phosphoribosylformylglycinamidine synthase complex involved in the purines biosynthetic pathway. Catalyzes the ATP-dependent conversion of formylglycinamide ribonucleotide (FGAR) and glutamine to yield formylglycinamidine ribonucleotide (FGAM) and glutamate. The FGAM synthase complex is composed of three subunits. PurQ produces an ammonia molecule by converting glutamine to glutamate. PurL transfers the ammonia molecule to FGAR to form FGAM in an ATP-dependent manner. PurS interacts with PurQ and PurL and is thought to assist in the transfer of the ammonia molecule from PurQ to PurL.
  Evidence for the pathway: by sequence model
Step 1 of 2: Phosphoribosylformylglycinamidine synthase subunit PurQ, gene purQ (Adeh_3841), UniProt Q2IG97, EC 6.3.5.3, 3.5.1.2
  N(2)-formyl-N(1)-(5-phospho-beta-D-ribosyl)glycinamide + L-glutamine + ATP + H2O = 2-formamido-N(1)-(5-O-phospho-beta-D-ribosyl)acetamidine + L-glutamate + ADP + phosphate + H(+) [RHEA:17129]
  L-glutamine + H2O = L-glutamate + NH4(+) [RHEA:15889]
  Location: Cytoplasm
  Evidence for the pathway: by sequence model
Step 2 of 2: Phosphoribosylformylglycinamidine cyclo-ligase, gene purM (Adeh_1255), UniProt Q2IQE7, EC 6.3.3.1
  2-formamido-N(1)-(5-O-phospho-beta-D-ribosyl)acetamidine + ATP = 5-amino-1-(5-phospho-beta-D-ribosyl)imidazole + ADP + phosphate + H(+) [RHEA:23032]
  Location: Cytoplasm
  Evidence for the pathway: by sequence model
